# spermidine-citrate ligase
KEGG ortholog K24108
Symbol: asbA
EC: 6.3.2.-

## Reactions catalysed
* Spermidine + Citrate + ATP <=> N-Citryl-spermidine + AMP + Diphosphate (R12596)

## Pathways
* Biosynthesis of various siderophores (map00975)
* Metabolic pathways (map01100)
* Biosynthesis of secondary metabolites (map01110)

## Modules
* Petrobactin biosynthesis, spermidine => petrobactin (M01060)

## Cross-references
* COG: COG4264

## References
* Pfleger BF et al. Characterization and analysis of early enzymes for petrobactin biosynthesis in Bacillus anthracis. Biochemistry 46:4147-57 (2007) PMID:17346033
* Oves-Costales D et al. Enzymatic logic of anthrax stealth siderophore biosynthesis: AsbA catalyzes ATP-dependent condensation of citric acid and spermidine. J Am Chem Soc 129:8416-7 (2007) PMID:17579415
